Pathway diagram of lipid and atherosclerosis (available at https://www
Quercetin in Shengxian Decoction exhibits anti-ferroptosis protective roles in a myocardial infarction model via targeting DPP4/ HMOX1, based on network pharmacology and molecular docking. Yuming Zhai, et al. Front Pharmacol. 2025;16(NA). PMC12069271, F4

Pathway diagram of lipid and atherosclerosis (available at https://www.kegg.jp)

Text mining of the figure suggests these Homo sapiens genes: PROC, BAD, HDC, CD14, 100187907, SEA, TLR4, TANK, APOB, STAT3, SELE, SELP, TIRAP, TAB2, TNF, NLRP3, MAL, ATF4, NEB, TH, VLDLR, CASP9
